Pathway figure: Serine kinases involved in obesity-induced inflammation and insulin resistance
Paper: Implication of inflammatory signaling pathways in obesity-induced insulin resistance. Jean-François Tanti, et al. Front Endocrinol (Lausanne). 2012;3:181. PMC3539134, F3

Caption: Serine kinases involved in obesity-induced inflammation and insulin resistance. In obesity, a network of serine kinases is activated including IKKβ, JNK, and ERK1/2. JNK and IKKβ are activated downstream of pattern-recognition receptors (PRRs) such as TLRs or by ER stress. IKKβ is also involved in the activation of the Tpl2/ERK pathway. These pathways participate in the production of inflammatory cytokines via the transcription factors AP-1 and NF-κB. Many of the produced inflammatory cytokines are able to activate these kinases leading to a feed-forward amplification loop. JNK and ERK1/2 are involved in the desensitization of insulin signaling through phosphorylation of IRS1/2 on inhibitory serine sites (SerP). IKKβ can directly phosphorylate IRS1/2 on serine sites but can also act indirectly through activation of mTORC1/S6 kinase. Over-activation of the mTORC1/S6K pathway could promote ER stress leading to an amplification loop.
